Curated model of A. baumannii ATCC 19606 (BioModels MODEL2406250008): Histidine metabolism; rn01100 Metabolic pathways
Organism: Acinetobacter baumannii ATCC 19606 = CIP 70.34 = JCM 6841
4 reactions and 4 genes.

reaction | equation | compartment | EC | gene rule | PMID
R01168: L-histidine ammonia-lyase (urocanate-forming) | L-Histidine => Urocanate + Ammonia | cytoplasm | 4.3.1.3 | PROKKA_01300 | -
R02914: 4,5-Dihydro-4-oxo-5-imidazolepropanoate hydro-lyase | Urocanate + H2O => 4-Imidazolone-5-propanoate | cytoplasm | 4.2.1.49 | PROKKA_01301 | -
R02288: 4-Imidazolone-5-propanoate amidohydrolase | 4-Imidazolone-5-propanoate + H2O => N-Formimino-L-glutamate | cytoplasm | 3.5.2.7 | PROKKA_01298 | -
R02285: N-Formimino-L-glutamate formiminohydrolase | N-Formimino-L-glutamate + H2O => L-Glutamate + Formamide | cytoplasm | 3.5.3.8 | PROKKA_01297 | -